Targeting NRF2 antioxidant pathway for IDH1-mutated cancers
Targeting IDH1-Mutated Malignancies with NRF2 Blockade. Yang Liu, et al. J Natl Cancer Inst. 2019 Oct;111(10):1033-1041. PMC6792082, Figure 7

Targeting NRF2 antioxidant pathway for IDH1-mutated cancers. IDHWT cells exhibit normal reactive oxygen species (ROS) burden. NRF2 is recognized by KEAP1 and constitutively removed through proteasomal degradation. In IDH1R132H cells, elevated ROS burden leads to NRF2 stabilization, nuclear translocation, and transcriptional activation of antioxidant genes. NRF2 downstream genes not only assist ROS homeostasis in IDH1-mutated cancer but also serve as potential resistance mechanism for chemotherapies.

Text mining of the figure suggests these Homo sapiens genes: KEAP1, CUL1, GCLC, GCLM, TXNRD1, PRDX1, G6PD, ME1, MAF, SON
